CNNM2
Organism: Homo sapiens
Identifier: Q9H8M5
Protein name: Metal transporter CNNM2

Regulation collected from pathway and interaction resources:
1. Small molecules without a cited paper, each acts on CNNM2: 667490 [CancerDrugsDB]

Intercellular roles and location: cell surface, extracellular, intracellular, peripheral, plasma membrane, plasma membrane transmembrane, transmembrane